enhanced entry protein LpnE
KEGG ortholog K15475
Symbol: lpnE

## Pathways
- Legionellosis (map05134)

## Cross-references
- COG: COG0790

## References
- Weber SS et al. The inositol polyphosphate 5-phosphatase OCRL1 restricts intracellular growth of Legionella, localizes to the replicative vacuole and binds to the bacterial effector LpnE. Cell Microbiol 11:442-60 (2009) doi:10.1111/j.1462-5822.2008.01266.x
- Newton HJ et al. Identification of Legionella pneumophila-specific genes by genomic subtractive hybridization with Legionella micdadei and identification of lpnE, a gene required for efficient host cell entry. Infect Immun 74:1683-91 (2006) doi:10.1128/IAI.74.3.1683-1691.2006
